EC 2.3.1.7: carnitine O-acetyltransferase (BRENDA) (part 2 of 4)
Reaction: acetyl-CoA + carnitine = CoA + O-acetylcarnitine

Protein in Mus musculus: mouse; swiss mice [Farrell 1984]; mouse [Bieber 1986, Alhomida 1996a, Alhomida 1996b, Alhomida 1996c, Jernejc 1996]; mouse; BALB/c [Lu 1994]; Crat (P47934) (mouse; S3T3(ATCC CCL-92); NIH3T3 (ATCC CRL-1658); Crat (P47934): mouse, cDNA clone MMRNACAR, EMBL data bank accession number) [Brunner 1997]; Crat (P47934) (mouse; Crat (P47934): mouse, Protein Data Bank accession number) [Jogl 2003]; studied in [Jogl 2004, Hsiao 2004, Ramsay 2003, Kienesberger 2014, Davies 2016, Miyata 2013]; Crat (P47934) [Hsiao 2006, En-Nosse 2009, Altamimi 2018, Reichenbach 2018]; Sv/129 mice [Westin 2008]
Reaction and mechanism in Mus musculus: acetyl-CoA + carnitine = CoA + O-acetylcarnitine (reaction mechanism) [Jogl 2004]; acetyl-CoA + carnitine = CoA + O-acetylcarnitine (mechanism of reaction) [Ramsay 2003]
Natural substrates and products in Mus musculus: acetyl-CoA + carnitine <=> O-acetylcarnitine + CoASH [Farrell 1984, Bieber 1986, Lu 1994, Alhomida 1996a, Alhomida 1996b, Alhomida 1996c, Jernejc 1996, Brunner 1997, Jogl 2003]; acyl-CoA + carnitine <=> acylcarnitine + CoASH [Farrell 1984, Bieber 1986, Lu 1994, Alhomida 1996a, Alhomida 1996b, Alhomida 1996c, Jernejc 1996, Brunner 1997, Jogl 2003]; acylcarnitine + CoASH <=> acyl-CoA + carnitine [Farrell 1984, Bieber 1986, Lu 1994, Alhomida 1996a, Alhomida 1996b, Alhomida 1996c, Jernejc 1996, Brunner 1997, Jogl 2003]; O-acetylcarnitine + CoASH <=> acetyl-CoA + carnitine [Farrell 1984, Bieber 1986, Lu 1994, Alhomida 1996a, Alhomida 1996b, Alhomida 1996c, Jernejc 1996, Brunner 1997, Jogl 2003]; acetyl-CoA + carnitine <=> CoA + O-acetylcarnitine (modulates acetyl-CoA and CoA availability for a wide range of acyl-transfer reactions, involved in fatty acid metabolism) [Jogl 2004, Hsiao 2004, Ramsay 2003]; acyl-CoA + L-carnitine -> CoA + O-acylcarnitine [Kienesberger 2014]; acyl-CoA + L-carnitine <=> CoA + O-acylcarnitine [Davies 2016]; acetyl-CoA + L-carnitine -> CoA + O-acetylcarnitine [Miyata 2013]
Substrates and products in Mus musculus: acetyl-CoA + L-(-)carnitine <=> O-acetylcarnitine + CoASH [Farrell 1984, Bieber 1986, Lu 1994, Alhomida 1996a, Alhomida 1996b, Alhomida 1996c, Jernejc 1996, Brunner 1997, Jogl 2003]; decanoyl-CoA + carnitine <=> decanoylcarnitine + CoASH [Farrell 1984]; decanoylcarnitine + CoASH <=> decanoyl-CoA + carnitine [Farrell 1984]; hexanoyl-CoA + carnitine <=> hexanoylcarnitine + CoASH [Farrell 1984]; hexanoylcarnitine + CoASH <=> hexanoyl-CoA + carnitine [Farrell 1984]; n-butyryl-CoA + carnitine <=> n-butyrylcarnitine + CoASH [Farrell 1984, Alhomida 1996b, Alhomida 1996c]; n-butyrylcarnitine + CoASH <=> n-butyryl-CoA + carnitine [Farrell 1984, Alhomida 1996b, Alhomida 1996c]; O-acetylcarnitine + CoASH <=> acetyl-CoA + L-(-)carnitine [Farrell 1984, Bieber 1986, Lu 1994, Alhomida 1996a, Alhomida 1996b, Alhomida 1996c, Jernejc 1996, Brunner 1997, Jogl 2003]; octanoyl-CoA + carnitine <=> octanoylcarnitine + CoASH [Farrell 1984]; octanoylcarnitine + CoASH <=> octanoyl-CoA + carnitine [Farrell 1984]; propionyl-CoA + L-(-)carnitine <=> propionylcarnitine + CoASH [Farrell 1984, Alhomida 1996b, Alhomida 1996c]; propionylcarnitine + CoASH <=> propionyl-CoA + L-(-)carnitine [Farrell 1984, Alhomida 1996b, Alhomida 1996c]; acetyl-CoA + carnitine <=> CoA + O-acetylcarnitine [Jogl 2004, Hsiao 2004, Ramsay 2003, Altamimi 2018]; butyryl-CoA + carnitine <=> CoA + O-butyrylcarnitine [Hsiao 2004]; acetyl-CoA + carnitine -> CoA + O-acetylcarnitine [Hsiao 2006]; hexanoyl-CoA + carnitine -> hexanoylcarnitine + CoASH [Hsiao 2006]; CoA + O-acetylcarnitine <=> acetyl-CoA + carnitine [Altamimi 2018]
Activators (+) in Mus musculus: humic acid [Lu 1994]
Inhibitors (-) in Mus musculus: D-carnitine [Farrell 1984]; Zn2+ (inhibition only in reverse direction) [Farrell 1984]; 5,5'-dithio-bis(2-nitrobenzoic acid) [Bieber 1986, Alhomida 1996a]; Zn2+ [Alhomida 1996a, Jernejc 1996]; 2-bromoacetylcarnitine [Ramsay 2003]
Ki in Mus musculus: 1 mM for D-carnitine [Farrell 1984]
KM in Mus musculus: 0.0153 mM for CoASH [Farrell 1984, Alhomida 1996c]; 0.0191 mM for octanoyl-CoA [Farrell 1984]; 0.02 mM for hexanoyl-CoA [Farrell 1984]; 0.0287 mM for decanoyl-CoA [Farrell 1984]; 0.086 mM for carnitine [Farrell 1984]; 0.121 mM for L-carnitine (cosubstrate butanoyl-CoA) [Farrell 1984]; 0.344 mM for L-carnitine (cosubstrate hexanoyl-CoA) [Farrell 1984]; 0.395 mM for L-carnitine (cosubstrate octanoyl-CoA) [Farrell 1984]; 0.519 mM for L-carnitine (cosubstrate decanoyl-CoA) [Farrell 1984]; 0.0166 mM for butyryl-CoA [Alhomida 1996c]; 0.021 mM for acetyl-CoA (21°C, pH 7.8, wild-type enzyme) [Hsiao 2006]; 0.0224 mM for hexanoyl-CoA (21°C, pH 7.8, mutant enzyme M564G) [Hsiao 2006]; 0.0324 mM for acetyl-CoA (21°C, pH 7.8, mutant enzyme H343E) [Hsiao 2006]; 0.0415 mM for hexanoyl-CoA (21°C, pH 7.8, mutant enzyme S554A) [Hsiao 2006]; 0.0596 mM for acetyl-CoA (21°C, pH 7.8, mutant enzyme S554A/M564G) [Hsiao 2006]; 0.0746 mM for acetyl-CoA (21°C, pH 7.8, mutant enzyme M564G) [Hsiao 2006]; 0.0921 mM for acetyl-CoA (21°C, pH 7.8, mutant enzyme S554A) [Hsiao 2006]; 0.1034 mM for hexanoyl-CoA (21°C, pH 7.8, wild-type enzyme) [Hsiao 2006]; 0.112 mM for hexanoyl-CoA (21°C, pH 7.8, mutant enzyme S554A/M564G) [Hsiao 2006]; 0.0035 mM for carnitine (liver homogenate, pH 8.0, temperature not specified in the publication) [Altamimi 2018]; 0.011 mM for carnitine (mitochondria from liver, pH 8.0, temperature not specified in the publication) [Altamimi 2018]; 0.0328 mM for CoA (mitochondria from heart, pH 8.0, temperature not specified in the publication) [Altamimi 2018]; 0.0537 mM for carnitine (heart homogenate, pH 8.0, temperature not specified in the publication) [Altamimi 2018]; 0.0562 mM for carnitine (mitochondria from heart, pH 8.0, temperature not specified in the publication) [Altamimi 2018]; 0.0664 mM for CoA (heart homogenate, pH 8.0, temperature not specified in the publication) [Altamimi 2018]; 0.0888 mM for CoA (mitochondria from liver, pH 8.0, temperature not specified in the publication) [Altamimi 2018]; 0.1134 mM for CoA (liver homogenate, pH 8.0, temperature not specified in the publication) [Altamimi 2018]
kcat in Mus musculus: 0.24 s-1 for acetyl-CoA (21°C, pH 7.8, wild-type enzyme) [Hsiao 2006]; 1.4 s-1 for acetyl-CoA (21°C, pH 7.8, mutant enzyme S554A/M564G) [Hsiao 2006]; 1.42 s-1 for hexanoyl-CoA (21°C, pH 7.8, mutant enzyme S554A) [Hsiao 2006]; 4 s-1 for acetyl-CoA (21°C, pH 7.8, mutant enzyme S554A) [Hsiao 2006]; 8.2 s-1 for hexanoyl-CoA (21°C, pH 7.8, mutant enzyme S554A/M564G) [Hsiao 2006]; 15.4 s-1 for acetyl-CoA (21°C, pH 7.8, mutant enzyme H343E) [Hsiao 2006]; 28.4 s-1 for acetyl-CoA (21°C, pH 7.8, mutant enzyme M564G) [Hsiao 2006]; 30.4 s-1 for hexanoyl-CoA (21°C, pH 7.8, wild-type enzyme) [Hsiao 2006]; 89 s-1 for hexanoyl-CoA (21°C, pH 7.8, mutant enzyme M564G) [Hsiao 2006]; 97.6 s-1 for acetyl-CoA (21°C, pH 7.8, wild-type enzyme) [Hsiao 2006]; 104.7 s-1 for hexanoyl-CoA (21°C, pH 7.8, mutant enzyme M564G) [Hsiao 2006]
Function in Mus musculus: malfunction (enzyme deficiency increases tissue acetyl-CoA levels and susceptibility to diet-induced lysine acetylation of broad-ranging mitochondrial proteins, coincident with diminished whole body glucose control) [Davies 2016]; physiological function (the enzyme plays a role in modulating the muscle acetylproteome) [Davies 2016]; physiological function (the enzyme inhibits mitochondrial acetyl-CoA overload by regulating the efflux of acetyl-CoA, thus maintaining PDH activity in skeletal muscle) [Miyata 2013]; physiological function (in the murine cardiomyocyte cytosol, reverse CrAT activity (producing acetyl-CoA) is higher compared with the liver. The heart displays a lower reverse CrAT Km for CoA compared with the liver. Cytosolic reverse CrAT accounts for 4.6% of total activity in heart tissue and 12.7% in H9C2 cells, while highly purified heart cytosolic fractions show significant CrAT protein levels. Acetyl-CoA carboxylase ACC2-knockout mouse hearts show decreased CrAT protein levels and activity, associated with increased palmitate oxidation and acetyl-CoA/CoA ratio compared with controls. Feeding mice a high-fat diet for 10 weeks increases cardiac CrAT protein levels and activity, associated with a reduced acetyl-CoA/CoA ratio and glucose oxidation) [Altamimi 2018]; physiological function (Crat deletion in Aguoti-related peptide neurons reduces food intake and feeding behavior and increases glycerol supply to the liver during fasting, as a gluconeogenic substrate. Crat deletion increases peripheral fatty acid substrate utilization and attenuates the switch to glucose utilization after refeeding. Crat regulates protein acetylation and metabolic processing) [Reichenbach 2018]
Expression in Mus musculus: up-regulated (both L-carnitine and fenofibrate are inducers of carnitine acetyltransferase transcription) [Kienesberger 2014]
Localisation in Mus musculus: mitochondrion [Farrell 1984, Bieber 1986, Alhomida 1996a, Alhomida 1996b, Alhomida 1996c, Jernejc 1996, Brunner 1997, Kienesberger 2014]; peroxisome [Farrell 1984, Bieber 1986, Alhomida 1996a, Alhomida 1996b, Alhomida 1996c, Jernejc 1996]; microsome [Bieber 1986, Alhomida 1996a, Alhomida 1996b, Alhomida 1996c]; cytoplasm [Lu 1994]; soluble [Ramsay 2003]; mitochondrion (the majority of Crat mRNA in mouse is mitochondrial, with only about 120% of Crat mRNA being peroxisomal, except for liver, where peroxisomal Crat represents about 38%of total Crat mRNA) [Westin 2008]; peroxisome (the majority of Crat mRNA in mouse is mitochondrial, with only about 120% of Crat mRNA being peroxisomal, except for liver, where peroxisomal Crat represents about 38%of total Crat mRNA) [Westin 2008]; mitochondrial matrix [Miyata 2013]; cytosol [Altamimi 2018]
Source tissue in Mus musculus: heart [Farrell 1984, Alhomida 1996a, Alhomida 1996b, Alhomida 1996c, Jernejc 1996, Brunner 1997, Altamimi 2018]; liver [Farrell 1984, Bieber 1986, Lu 1994, Alhomida 1996a, Alhomida 1996b, Jernejc 1996, Brunner 1997, Westin 2008, Altamimi 2018]; fibroblast [Brunner 1997]; testis [Brunner 1997]; brown adipose tissue [Westin 2008]; heart (Crat is most highly expressed in heart, brown adipose tissue and white adipose tissue) [Westin 2008]; white adipose tissue [Westin 2008]; MC3T3-E1 cell [En-Nosse 2009]; NS20Y cell [En-Nosse 2009]; BNL CL.2 cell [Kienesberger 2014]; TIB-73 cell [Kienesberger 2014]; gastrocnemius [Davies 2016]; quadriceps [Davies 2016]; skeletal muscle [Davies 2016]; muscle [Miyata 2013]; neuron (Agouti-related peptide neuron) [Reichenbach 2018]
Variants in Mus musculus: F565A (used for crystallization, only minor effect on protein structure, increased activity with acetyl-CoA) [Hsiao 2004]; M564A (used for crystallization, decreased activity with acetyl-CoA and butyryl-CoA) [Hsiao 2004]; M564G (used for crystallization, dramatic changes in protein structure, decreased activity with acetyl-CoA and butyryl-CoA, strongly increased activity with hexanoyl-CoA) [Hsiao 2004]; H343A (mutant enzymje shows no activity with acetyl-CoA and hexanoyl-CoA) [Hsiao 2006]; H343E (kcat/KM for acetyl-CoA is 9.8fold lower than wild-type value, mutant enzyme shows mo activity with hexanoyl-CoA as substrate) [Hsiao 2006]; M564G (kcat/KM for acetyl-CoA is 12.4fold lower than wild-type value, kcat/Km for hexanoyl-CoA is 31.4fold higher than wild-type value) [Hsiao 2006]; S554A (kcat/KM for acetyl-CoA is 109fold lower than wild-type value, kcat/Km for hexanoyl-CoA is 8fold lower than wild-type value) [Hsiao 2006]; S554A/M564G (kcat/KM for acetyl-CoA is 196fold lower than wild-type value, kcat/Km for hexanoyl-CoA is 4fold lower than wild-type value) [Hsiao 2006]
Subunits in Mus musculus: monomer (1 * 60000, SDS-PAGE) [Farrell 1984]; monomer [Alhomida 1996c, Jogl 2003, Ramsay 2003]; monomer (wild type and mutant enzymes) [Hsiao 2004]
Molecular weight in Mus musculus: 60000 Da (gel filtration) [Farrell 1984]; 60000 Da (SDS-PAGE) [Lu 1994]; 60000 Da [Alhomida 1996c]
pH optimum in Mus musculus: 8.5 [Farrell 1984]
pH range in Mus musculus: 5.5-10 [Farrell 1984]
Stability in Mus musculus: proteolytic degradation can occur during purification from liver [Farrell 1984]
Crystal structure in Mus musculus: sitting drop vapor diffusion method, space group C2, cell dimensions for the free enzyme crystal a: 158.9 A, b: 89.6 A, c: 119.4 A, beta: 127.5° [Jogl 2003]; crystallized as pure enzyme and in complex with its substrates carnitine and CoA [Jogl 2004]; M564G and F565A mutant enzymes crystallized by sitting-drop vapor diffusion method [Hsiao 2004]; sitting drop vapor diffusion method, high resolution crystal structure of wild-type murine carnitine acetyltransferase in a ternary complex with its substrates acetyl-CoA and carnitine, and the structure of the S554A/M564G double mutant in a ternary complex with the substrates CoA and hexanoylcarnitine [Hsiao 2006]
Cloning in Mus musculus: sequence analysis of full-length cDNA clone [Brunner 1997]; residues 30-626 expressed as His-tag fusion protein in Escherichia coli [Hsiao 2004]
Purification in Mus musculus: recombinant enzyme using His-tag [Hsiao 2004]
Names used in Mus musculus: CAT [Farrell 1984, Alhomida 1996a, Alhomida 1996b, Alhomida 1996c, Jernejc 1996, Jogl 2003]; CARAT [Brunner 1997]; CRAT [Jogl 2003, Westin 2008, Kienesberger 2014, Davies 2016, Miyata 2013, Reichenbach 2018]; carnitine acetyltransferase [Westin 2008, En-Nosse 2009, Kienesberger 2014, Davies 2016]

Protein in Homo sapiens: human [White 1973, Bloisi 1990, Kispal 1991, Alhomida 1996a, Alhomida 1996b, Alhomida 1996c, Jernejc 1996, Kawachi 1996b, Sheridan 1996, Brunner 1997, Ramsay 2000, Lian 2002, Jogl 2003]; studied in [Wu 2003, Ramsay 2003, En-Nosse 2009, Bailey 2012, Violante 2013, Seiler 2015, Sharma 2013]; CRAT (P43155) [Govindasamy 2004, Berg 2017, Laera 2020]
Reaction and mechanism in Homo sapiens: acetyl-CoA + carnitine = CoA + O-acetylcarnitine (reaction mechanism) [Wu 2003]; acetyl-CoA + carnitine = CoA + O-acetylcarnitine (mechanism of reaction) [Ramsay 2003]
Natural substrates and products in Homo sapiens: acetyl-CoA + carnitine <=> O-acetylcarnitine + CoASH [White 1973, Bloisi 1990, Kispal 1991, Alhomida 1996a, Alhomida 1996b, Alhomida 1996c, Jernejc 1996, Kawachi 1996b, Sheridan 1996, Brunner 1997, Ramsay 2000, Lian 2002, Jogl 2003]; acyl-CoA + carnitine <=> acylcarnitine + CoASH [White 1973, Bloisi 1990, Kispal 1991, Alhomida 1996a, Alhomida 1996b, Alhomida 1996c, Jernejc 1996, Kawachi 1996b, Sheridan 1996, Brunner 1997, Ramsay 2000, Lian 2002, Jogl 2003]; acylcarnitine + CoASH <=> acyl-CoA + carnitine [White 1973, Bloisi 1990, Kispal 1991, Alhomida 1996a, Alhomida 1996b, Alhomida 1996c, Jernejc 1996, Kawachi 1996b, Sheridan 1996, Brunner 1997, Ramsay 2000, Lian 2002, Jogl 2003]; O-acetylcarnitine + CoASH <=> acetyl-CoA + carnitine [White 1973, Bloisi 1990, Kispal 1991, Alhomida 1996a, Alhomida 1996b, Alhomida 1996c, Jernejc 1996, Kawachi 1996b, Sheridan 1996, Brunner 1997, Ramsay 2000, Lian 2002, Jogl 2003]; acetyl-CoA + carnitine <=> CoA + O-acetylcarnitine (modulates acetyl-CoA and CoA availability for a wide range of acyl-transfer reactions, involved in fatty acid metabolism) [Wu 2003, Govindasamy 2004, Ramsay 2003]; acyl-CoA + L-carnitine -> CoA + O-acylcarnitine [Seiler 2015, Sharma 2013]
Substrates and products in Homo sapiens: acetyl-CoA + L-(-)carnitine <=> O-acetylcarnitine + CoASH [White 1973, Bloisi 1990, Kispal 1991, Alhomida 1996a, Alhomida 1996b, Alhomida 1996c, Jernejc 1996, Kawachi 1996b, Sheridan 1996, Brunner 1997, Ramsay 2000, Lian 2002, Jogl 2003]; O-acetylcarnitine + CoASH <=> acetyl-CoA + L-(-)carnitine [White 1973, Bloisi 1990, Kispal 1991, Alhomida 1996a, Alhomida 1996b, Alhomida 1996c, Jernejc 1996, Kawachi 1996b, Sheridan 1996, Brunner 1997, Ramsay 2000, Lian 2002, Jogl 2003]; decanoylcarnitine + CoASH <=> decanoyl-CoA + carnitine [Bloisi 1990]; hexanoyl-CoA + L-carnitine -> CoA + O-hexanoyl-L-carnitine [Bloisi 1990]; palmitoyl-CoA is no substrate [Bloisi 1990, Alhomida 1996c]; n-butyryl-CoA + carnitine <=> n-butyrylcarnitine + CoASH [Bloisi 1990, Alhomida 1996b, Alhomida 1996c, Sheridan 1996]; n-butyrylcarnitine + CoASH <=> n-butyryl-CoA + carnitine [Bloisi 1990, Alhomida 1996b, Alhomida 1996c, Sheridan 1996]; octanoyl-CoA + carnitine <=> octanoylcarnitine + CoASH [Bloisi 1990, Sheridan 1996]; octanoylcarnitine + CoASH <=> octanoyl-CoA + carnitine [Bloisi 1990, Sheridan 1996]; propionyl-CoA + L-(-)carnitine <=> propionylcarnitine + CoASH [Bloisi 1990, Alhomida 1996b, Alhomida 1996c, Sheridan 1996]; propionylcarnitine + CoASH <=> propionyl-CoA + L-(-)carnitine [Bloisi 1990, Alhomida 1996b, Alhomida 1996c, Sheridan 1996]; acetyl-CoA + carnitine <=> CoA + O-acetylcarnitine [Wu 2003, Govindasamy 2004, Ramsay 2003]; acetyl-CoA + L-carnitine -> CoA + O-acetylcarnitine [Violante 2013]; butyryl-CoA + L-carnitine -> CoA + O-butyrylcarnitine [Violante 2013]; the enzyme shows some activity with acyl-CoAs of longer chain length including C12- and C14-CoA, but not with C16-CoA. Trans-2-enoyl-CoA intermediates such as trans-2-ene-C4-CoA (crotonyl-CoA, trans-2-C4:1-CoA), trans-2-ene-3-methyl-C4-CoA (3-methylcrotonyl-CoA), and trans-2-ene-2-methyl-C4-CoA are poor substrates for the enzyme and no activity is found with dicarboxylic acyl-CoA esters [Violante 2013]; octanoyl-CoA + L-carnitine -> CoA + O-octanoylcarnitine [Violante 2013]; palmitoyl-CoA + L-carnitine -> CoA + O-palmitoylcarnitine [Violante 2013]; propionyl-CoA + L-carnitine -> CoA + O-propionylcarnitine [Violante 2013]; acetyl-CoA + carnitine -> CoA + O-acetylcarnitine [Laera 2020]; octanoyl-CoA + carnitine -> CoA + O-octanoylcarnitine [Laera 2020]; propionyl-CoA + carnitine -> CoA + O-propionylcarnitine [Laera 2020]
Inhibitors (-) in Homo sapiens: Ca2+ [Bloisi 1990, Alhomida 1996a, Jernejc 1996]; 2-bromoacetylcarnitine [Ramsay 2003]
KM in Homo sapiens: 0.0213 mM for acetyl-CoA [Bloisi 1990, Alhomida 1996c]; 0.028 mM for propionyl-CoA [Bloisi 1990, Alhomida 1996c, Sheridan 1996]; 0.0435 mM for butyryl-CoA [Bloisi 1990, Alhomida 1996c]; 0.0503 mM for octanoyl-CoA [Bloisi 1990]; 0.0549 mM for hexanoyl-CoA [Bloisi 1990]; 0.064 mM for decanoyl-CoA [Bloisi 1990]; 0.086 mM for carnitine (cosubstrate propionyl-CoA) [Bloisi 1990]; 0.097 mM for carnitine (cosubstrate acetyl-CoA) [Bloisi 1990]; 0.12 mM for carnitine (cosubstrate hexanoyl-CoA) [Bloisi 1990]; 0.148 mM for carnitine (cosubstrate octanoyl-CoA) [Bloisi 1990]; 0.152 mM for carnitine (cosubstrate butyryl-CoA) [Bloisi 1990]; 0.42 mM for acetylcarnitine [Bloisi 1990]; 0.58 mM for carnitine (cosubstrate decanoyl-CoA) [Bloisi 1990]; 0.65 mM for propionylcarnitine [Bloisi 1990]; 1.39 mM for octanoylcarnitine [Bloisi 1990]; 0.021 mM for acetyl-CoA [Sheridan 1996]; 0.042 mM for acetyl-CoA (wild type enzyme, pH 8.0) [Govindasamy 2004]; 0.064 mM for acetyl-CoA (F545Y mutant enzyme, pH 8.0) [Govindasamy 2004]; 0.087 mM for acetyl-CoA (Y431A mutant enzyme, pH 8.0) [Govindasamy 2004]; 0.11 mM for L-carnitine (wild type enzyme, pH 8.0) [Govindasamy 2004]; 0.12 mM for acetyl-CoA (R497Q mutant enzyme, pH 8.0) [Govindasamy 2004]; 0.15 mM for L-carnitine (F545Y mutant enzyme, pH 8.0) [Govindasamy 2004]; 0.178 mM for acetyl-CoA (F545A mutant enzyme, pH 8.0) [Govindasamy 2004]; 0.188 mM for acetyl-CoA (T444A mutant enzyme, pH 8.0) [Govindasamy 2004]; 0.498 mM for acetyl-CoA (Y431F mutant enzyme, pH 8.0) [Govindasamy 2004]; 2 mM for L-carnitine (F545A mutant enzyme, pH 8.0) [Govindasamy 2004]; 7.5 mM for L-carnitine (T444A mutant enzyme, pH 8.0) [Govindasamy 2004]; 11.1 mM for L-carnitine (Y431A mutant enzyme, pH 8.0) [Govindasamy 2004]; 25.6 mM for L-carnitine (R497Q mutant enzyme, pH 8.0) [Govindasamy 2004]; 35.9 mM for L-carnitine (Y431F mutant enzyme, pH 8.0) [Govindasamy 2004]; 0.078 mM for acetyl-CoA (peroxisomal enzyme, at pH 7.4 and 37°C) [Violante 2013]; 0.24 mM for acetyl-CoA (mitochondrial enzyme, at pH 7.4 and 37°C) [Violante 2013]; 0.499 mM for butyryl-CoA (mitochondrial enzyme, at pH 7.4 and 37°C) [Violante 2013]
kcat in Homo sapiens: 0.78 s-1 for acetyl-CoA (Y431F mutant enzyme, pH 8.0) [Govindasamy 2004]; 5.76 s-1 for acetyl-CoA (T444A mutant enzyme, pH 8.0) [Govindasamy 2004]; 8.57 s-1 for acetyl-CoA (F545A mutant enzyme, pH 8.0) [Govindasamy 2004]; 30.5 s-1 for acetyl-CoA (F545Y mutant enzyme, pH 8.0) [Govindasamy 2004]; 38.5 s-1 for acetyl-CoA (wild type enzyme, pH 8.0) [Govindasamy 2004]; 44.2 s-1 for acetyl-CoA (Y431A mutant enzyme, pH 8.0) [Govindasamy 2004]; 94.8 s-1 for acetyl-CoA (R497Q mutant enzyme, pH 8.0) [Govindasamy 2004]
Specific activity in Homo sapiens: 78.75 µmol/min/mg [Bloisi 1990]
Function in Homo sapiens: physiological function (the enzyme mitigates metabolic inertia and muscle fatigue during exercise) [Seiler 2015]; malfunction (silencing the CrAT gene disrupts cellular carnitine homeostasis, reduces the expression of mitochondrial superoxide dismutase 2 and results in an increase in oxidative stress within the mitochondrion) [Sharma 2013]
Localisation in Homo sapiens: mitochondrion (membrane-bound) [Bloisi 1990, Alhomida 1996a, Alhomida 1996b, Alhomida 1996c]; peroxisome [Bloisi 1990, Alhomida 1996a, Alhomida 1996b, Alhomida 1996c, Jernejc 1996, Kawachi 1996b, Sheridan 1996, Ramsay 2000, Lian 2002, Wu 2003, Govindasamy 2004, Violante 2013]; mitochondrion [Kispal 1991, Jernejc 1996, Kawachi 1996b, Sheridan 1996, Brunner 1997, Ramsay 2000, Lian 2002, Violante 2013]; endoplasmic reticulum [Lian 2002, Wu 2003, Govindasamy 2004]; mitochondrial matrix [Wu 2003, Govindasamy 2004]; soluble [Ramsay 2003]
Source tissue in Homo sapiens: brain [White 1973, Bloisi 1990]; heart [White 1973, Bloisi 1990, Kispal 1991, Alhomida 1996a, Alhomida 1996b, Alhomida 1996c, Jernejc 1996, Brunner 1997, Ramsay 2000]; fibroblast [Bloisi 1990, Brunner 1997]; kidney [Bloisi 1990]; liver [Bloisi 1990, Kispal 1991, Alhomida 1996a, Alhomida 1996b, Jernejc 1996, Kawachi 1996b, Sheridan 1996, Brunner 1997, Ramsay 2000]; semen [Kispal 1991]; SAOS-2 cell [En-Nosse 2009]; SH-SY5Y cell [En-Nosse 2009]; brain (carnitine acetyltransferase is highly active in neuronal tissues and in neuronal cell cultures relative to choline acetyl transferase) [Bailey 2012]; muscle [Seiler 2015]; pulmonary artery endothelial cell [Sharma 2013]
Variants in Homo sapiens: F545A (increases Km for both substrates) [Govindasamy 2004]; F545Y (minor effects on Km for both substrates) [Govindasamy 2004]; R497Q (increases Km for both substrates) [Govindasamy 2004]; T444A (increases Km for both substrates) [Govindasamy 2004]; Y431A (increases Km for both substrates) [Govindasamy 2004]; Y431F (increases Km for both substrates) [Govindasamy 2004]; V569M (missense variant idientified in a patient affected by Leigh syndrome. Proband-derived fibroblasts show carnitine acetyltransferase deficiency. The mutation severely impairs catalytic function toward acetyl-CoA, and also toward propionyl-CoA and octanoyl-CoA, reducing the Vmax of acetyl-CoA, propionyl-CoA, and octanoyl-CoA to 24%, 29%, and 27%, respectively, of wild-type) [Laera 2020]; Y110C (missense variant idientified in a patient affected by Leigh syndrome. Proband-derived fibroblasts show carnitine acetyltransferase deficiency. The mutation severely impairs catalytic function toward acetyl-CoA, reducing the Vmax toward acetyl-CoA, propionyl-CoA, and octanoyl-CoA to 32%, 45%, and 61% of wild-type) [Laera 2020]
Subunits in Homo sapiens: monomer (1 * 60500, SDS-PAGE) [Bloisi 1990]; monomer [Alhomida 1996c, Jogl 2003, Ramsay 2003]; monomer (crystal structure analysis) [Wu 2003, Govindasamy 2004]
Molecular weight in Homo sapiens: 60500 Da (gel filtration) [Bloisi 1990]; 60500 Da [Alhomida 1996c, Jernejc 1996]
pH optimum in Homo sapiens: 8.7 [Bloisi 1990, Jernejc 1996]
pH range in Homo sapiens: 6-10 [Bloisi 1990]
Storage in Homo sapiens: -20°C, when stored in 50% glycerol, maintains its activity unaltered for several months [Bloisi 1990]
Crystal structure in Homo sapiens: crystals grown by hanging-drop vapor-diffusion belong to the orthorhombic space group P2(1)2(1)2(1) with unit-cell parameters a: 137.65 A, b: 84.76 A, c: 57.65 A [Lian 2002]; peroxisomal enzyme [Wu 2003]; crystallized in the presence of L-carnitine by vapor diffusion method [Govindasamy 2004]
Cloning in Homo sapiens: cDNA cloned, mapping of the corresponding gene to chromosome 9q34.1 [Kawachi 1996b]; single-gene product with multiple targeting signals [Ramsay 2000]; hCAT, cloned and expressed in Escherichia coli [Lian 2002]; expressed as His-tag fusion protein in Escherichia coli [Govindasamy 2004]; expressed in Escherichia coli BL21(DE3) cells [Violante 2013]; expression in Escherichia coli [Laera 2020]
Purification in Homo sapiens: recombinant protein using His-tag [Govindasamy 2004]; HisLink protein purification resin column chromatography [Violante 2013]
Application in Homo sapiens: medicine [Bloisi 1990]; medicine (CAT is clinically used in evaluating L-CA and its esters in body fluids and tissues) [Alhomida 1996a]; medicine (pharmacological applications, patients suffering from CARAT deficiency, serious neurological, motor, repiratory and heart problems observed) [Brunner 1997]; medicine (dysregulation of the enzyme can lead to serious diseases in humans, inherited deficiency in CRAT activity can lead to neurological and heart problems, patients suffering from Alzheimer 's disease also have reduced CRAT activity, promising target for therapeutic development against several human diseases like diabetes) [Jogl 2003]; analysis (paper chromatography-based assay for the detection of acetylcholine and L-acetylcarnitine. The assay can be used to measure both choline acetyltransferase and carnitine acetyltransferase activity in the same samples) [Bailey 2012]; medicine (CRAT function is not the major contributor to primary insulin resistance in cultured myotubes obtained from obese type 2 diabetes mellitus patients. mRNA levels and protein abundance of CRAT are similar between from obese persons with or without type 2 diabetes mellitus and lean controls. Of 14 different acylcarnitine species measured, the levels of palmitoylcarnitine and octadecanoylcarnitine are slightly reduced in myotubes derived from type 2 diabetes mellitus patients compared to glucose-tolerant obese and lean controls) [Berg 2017]
Names used in Homo sapiens: CAT [Alhomida 1996a, Alhomida 1996b, Alhomida 1996c, Jernejc 1996, Sheridan 1996, Lian 2002, Jogl 2003]; H-CAT [Kawachi 1996b]; CARAT [Brunner 1997]; carnitine acetyltransferase [En-Nosse 2009, Violante 2013, Seiler 2015]; CRAT [Bailey 2012, Violante 2013, Seiler 2015, Sharma 2013, Laera 2020]; carnitine acetyl transferase [Sharma 2013]

References:
[Farrell 1984] Farrell, S.O.; Fiol, C.J.; Reddy, J.K.; Bieber, L.L. Properties of purified carnitine acyltransferases of mouse liver peroxisomes (1984), J. Biol. Chem., 259, 13089-13095.
[White 1973] White, H.L.; Wu, J.C. Choline and carnitine acetyltransferases of heart (1973), Biochemistry, 12, 841-846.
[Bieber 1986] Bieber, L.L.; Fiol, C. Purification and assay of carnitine acyltransferases (1986), Methods Enzymol., 123, 276-284.
[Bloisi 1990] Bloisi, W.; Colombo, I.; Garavaglia, B.; Giardini, R.; Finocchiaro, G.; Didonato, S. Purification and properties of carnitine acetyltransferase from human liver (1990), Eur. J. Biochem., 189, 539-546.
[Kispal 1991] Kispal, G.; Cseko, J.; Alkonyi, I.; Sandor, A. Isolation and characterization of carnitine acetyltransferase from S. cerevisiae (1991), Biochim. Biophys. Acta, 1085, 217-222.
[Lu 1994] Lu, F.J.; Huang, T.S.; Chen, Y.S. Effects of humic acid-metal complexes on hepatic carnitine palmitoyltransferase, carnitine acetyltransferase and catalase activities (1994), Environ. Toxicol. Chem., 13, 435-441.
[Alhomida 1996a] Alhomida, A.S. Inhibition studies of the carnitine acetyltransferase from skeletal muscle of the camel (Camelus dromedarius) by sulfhydryl reagents and metal ions (1996), Biochem. Mol. Biol. Int., 39, 923-931.
[Alhomida 1996b] Alhomida, A.S.; Al-Jafari, A.A.; Duhaiman, A.S.; Rabbani, N.; Junaid, M.A. Kinetic properties of purified carnitine acetyltransferase from the skeletal muscle of Arabian camel (Camelus dromedarius) (1996), Biochimie, 78, 204-208.
[Alhomida 1996c] Alhomida, A.S.; Duhaiman, A.S.; Al-Jafari, A.A.; Junaid, M.A. Purification of carnitine acetyltransferase from skeletal muscle of the camel (Camelus dromedarius) (1996), Mol. Cell. Biochem., 165, 95-101.
[Jernejc 1996] Jernejc, K.; Legisa, M. Purification and properties of carnitine acetyltransferase from citric acid producing Aspergillus niger (1996), Appl. Biochem. Biotechnol., 60, 151-158.
[Kawachi 1996b] Kawachi, H.; Atomi, H.; Ueda, M.; Tanaka, A. Peroxisomal and mitochondrial carnitine acetyltransferases of the n-alkane-assimilating yeast Candida tropicalis. Analysis of gene structure and translation products (1996), Eur. J. Biochem., 238, 845-852.
[Sheridan 1996] Sheridan, R.; Ratledge, C. Changes in cell morphology and carnitine acetyltransferase activity in Candida albicans following growth on lipids and serum and after in vivo incubation in mice (1996), Microbiology, 142, 3171-3180.
[Brunner 1997] Brunner, S.; Kramar, K.; Denhardt, D.T.; Hofbauer, R. Cloning and characterization of murine carnitine acetyltransferase: evidence for a requirement during cell cycle progression (1997), Biochem. J., 322, 403-410.
[Ramsay 2000] Ramsay, R.R. The carnitine acyltransferases: modulators of acyl-CoA-dependent reactions (2000), Biochem. Soc. Trans., 28, 182-186.
[Lian 2002] Lian, W.; Govindasamy, L.; Gu, Y.; Kukar, T.; Agbandje-McKenna, M.; McKenna, R.; Wu, D. Crystallization and preliminary X-ray crystallographic studies on recombinant human carnitine acetyltransferase (2002), Acta Crystallogr. Sect. D, 58, 1193-1194.
[Jogl 2003] Jogl, G.; Tong, L. Crystal structure of carnitine acetyltransferase and implications for the catalytic mechanism and fatty acid transport (2003), Cell, 112, 113-122.
[Jogl 2004] Jogl, G.; Hsiao, Y.S.; Tong, L. Structure and function of carnitine acyltransferases (2004), Ann. N. Y. Acad. Sci., 1033, 17-29.
[Wu 2003] Wu, D.; Govindasamy, L.; Lian, W.; Gu, Y.; Kukar, T.; Agbandje-McKenna, M.; McKenna, R. Structure of human carnitine acetyltransferase. Molecular basis for fatty acyl transfer (2003), J. Biol. Chem., 278, 13159-13165.
[Hsiao 2004] Hsiao, Y.S.; Jogl, G.; Tong, L. Structural and biochemical studies of the substrate selectivity of carnitine acetyltransferase (2004), J. Biol. Chem., 279, 31584-31589.
[Govindasamy 2004] Govindasamy, L.; Kukar, T.; Lian, W.; Pedersen, B.; Gu, Y.; Agbandje-McKenna, M.; Jin, S.; McKenna, R.; Wu, D. Structural and mutational characterization of L-carnitine binding to human carnitine acetyltransferase (2004), J. Struct. Biol., 146, 416-424.
[Ramsay 2003] Ramsay, R.R.; Naismith, J.H. A snapshot of carnitine acetyltransferase (2003), Trends Biochem. Sci., 28, 343-346.
[Hsiao 2006] Hsiao, Y.S.; Jogl, G.; Tong, L. Crystal structures of murine carnitine acetyltransferase in ternary complexes with its substrates (2006), J. Biol. Chem., 281, 28480-28487.
[Westin 2008] Westin, M.A.; Hunt, M.C.; Alexson, S.E. Short- and medium-chain carnitine acyltransferases and acyl-CoA thioesterases in mouse provide complementary systems for transport of beta-oxidation products out of peroxisomes (2008), Cell. Mol. Life Sci., 65, 982-990.
[En-Nosse 2009] En-Nosse, M.; Hartmann, S.; Trinkaus, K.; Alt, V.; Stigler, B.; Heiss, C.; Kilian, O.; Schnettler, R.; Lips, K.S. Expression of non-neuronal cholinergic system in osteoblast-like cells and its involvement in osteogenesis (2009), Cell Tissue Res., 338, 203-215.
[Bailey 2012] Bailey, J.A.; Lahiri, D.K. Chromatographic separation of reaction products from the choline acetyltransferase and carnitine acetyltransferase assay: differential ChAT and CrAT activity in brain extracts from Alzheimers disease versus controls (2012), J. Neurochem., 122, 672-680.
[Violante 2013] Violante, S.; Ijlst, L.; Ruiter, J.; Koster, J.; van Lenthe, H.; Duran, M.; de Almeida, I.T.; Wanders, R.J.; Houten, S.M.; Ventura, F.V. Substrate specificity of human carnitine acetyltransferase: Implications for fatty acid and branched-chain amino acid metabolism (2013), Biochim. Biophys. Acta, 1832, 773-779.
[Kienesberger 2014] Kienesberger, K.; Pordes, A.G.; Voelk, T.G.; Hofbauer, R. L-carnitine and PPARalpha-agonist fenofibrate are involved in the regulation of carnitine acetyltransferase (CrAT) mRNA levels in murine liver cells (2014), BMC Genomics, 15, 514.
[Seiler 2015] Seiler, S.E.; Koves, T.R.; Gooding, J.R.; Wong, K.E.; Stevens, R.D.; Ilkayeva, O.R.; Wittmann, A.H.; DeBalsi, K.L.; Davies, M.N.; Lindeboom, L.; Schrauwen, P.; Schrauwen-Hinderling, V.B.; Muoio, D.M. Carnitine acetyltransferase mitigates metabolic inertia and muscle fatigue during exercise (2015), Cell Metab., 22, 65-76.
[Davies 2016] Davies, M.N.; Kjalarsdottir, L.; Thompson, J.W.; Dubois, L.G.; Stevens, R.D.; Ilkayeva, O.R.; Brosnan, M.J.; Rolph, T.P.; Grimsrud, P.A.; Muoio, D.M. The acetyl group buffering action of carnitine acetyltransferase offsets macronutrient-induced lysine acetylation of mitochondrial proteins (2016), Cell Rep., 14, 243-254.
[Sharma 2013] Sharma, S.; Sun, X.; Agarwal, S.; Rafikov, R.; Dasarathy, S.; Kumar, S.; Black, S. Role of carnitine acetyl transferase in regulation of nitric oxide signaling in pulmonary arterial endothelial cells (2013), Int. J. Mol. Sci., 14, 255-272.
[Miyata 2013] Miyata, Y.; Shimomura, I. Metabolic flexibility and carnitine flux: The role of carnitine acyltransferase in glucose homeostasis (2013), J. Diabetes Investig., 4, 247-249.
[Berg 2017] Berg, S.M.; Beck-Nielsen, H.; Faergeman, N.J.; Gaster, M. Carnitine acetyltransferase A new player in skeletal muscle insulin resistance? (2017), Biochem. Biophys. Rep., 9, 47-50 .
[Altamimi 2018] Altamimi, T.R.; Thomas, P.D.; Darwesh, A.M.; Fillmore, N.; Mahmoud, M.U.; Zhang, L.; Gupta, A.; Al Batran, R.; Seubert, J.M.; Lopaschuk, G.D. Cytosolic carnitine acetyltransferase as a source of cytosolic acetyl-CoA a possible mechanism for regulation of cardiac energy metabolism (2018), Biochem. J., 475, 959-976 .
[Reichenbach 2018] Reichenbach, A.; Stark, R.; Mequinion, M.; Denis, R.R.G.; Goularte, J.F.; Clarke, R.E.; Lockie, S.H.; Lemus, M.B.; Kowalski, G.M.; Bruce, C.R.; Huang, C.; Schittenhelm, R.B.; Mynatt, R.L.; Oldfield, B.J.; Watt, M.J.; Luquet, S.; Andrews, Z.B. AgRP neurons require carnitine acetyltransferase to regulate metabolic flexibility and peripheral nutrient partitioning (2018), Cell Rep., 22, 1745-1759 .
[Laera 2020] Laera, L.; Punzi, G.; Porcelli, V.; Gambacorta, N.; Trisolini, L.; Pierri, C.L.; De Grassi, A. CRAT missense variants cause abnormal carnitine acetyltransferase function in an early-onset case of Leigh syndrome (2020), Hum. Mutat., 41, 110-114 .